Comparative analysis of aneurysm subtypes associated genes based on protein–protein interaction network
Comparative analysis of aneurysm subtypes associated genes based on protein–protein interaction network. Ruya Sun, et al. BMC Bioinformatics. 2021;22:587. PMC8665538, F5

Participant of pyroptotic cell death pathway in development of ASH and CA. a Bubble plot displaying the pyroptosis pathway associated genes that are significantly differentially expressed between human ASH or CA and healthy control. The bubble color represents different change modes of the expression level. b Schematic diagram illustrating the pyroptosis signaling pathway

Candidate Homo sapiens genes, from OCR of the figure and alias matching: NLRP3, NLRP12, CASP1, CASP4, CASP5, IL1B, IL18
